# RAD21
Organism: Homo sapiens

Complexes listed under this subunit:
1. RAD21, CTCF, STAG2 [PDB; PDB:6qnx]
2. RAD21, CENPU, STAG2 [PDB; PDB:8k4d]
3. RAD21 x2, SGO1 x2, STAG2 x2 [PDB; PDB:7zjs]
4. RAD21 x2, STAG1 x2 [PDB; PDB:6rrk, PDB:6rrc]
5. RAD21, STAG2 [PDB; PDB:4pju, PDB:4pk7, PDB:4pjw]